# The Neuroligin (Nlg) Family (TC 8.A.117)

Transporter Classification Database family. Class 8: Accessory Factors Involved in Transport; subclass 8.A: Auxiliary transport proteins. 6 transport systems.

8.A.117.1.1  Neuroligan-2 of 835 aas and 2 TMSs, one N-terminal and one near the C-terminus. Postsynaptic proteins localize to excitatory (neuroligin-1) and inhibitory synapses (neuroligin-2 and collybistin). The lack of neuroligin-1 leads to deficient synaptic plasticity and reduced excitation but normal granule cell output, but the lack of neuroligin-2 and/or collybistin reduces inhibition, resulting in a shift towards excitation of the dentate circuitry (Jedlicka et al. 2018). Neuroligan-2 is a constituent of the GABAA receptor (TC# 1.A.9.5.2) (Tomita 2019). It might be a biomarker for the diagnosis of encephalitis (Xiong et al. 2021).
Example: Neuroligin 2 of Homo sapiens
Protein: NLGN2 (Q8NFZ4) - Neuroligin-2 - Homo sapiens (Human) - 2 TMS - Cell membrane / Single-pass type I membrane protein
Structures: 5XEQ

8.A.117.1.2  Neuroligin-1, NGLN1, of 840 aas and 2 TMSs, N-terminal and near the C-terminus. NGLN1 plays a role in memory by influencing synaptic transmission (Katzman and Alberini 2018).
Example: NGLN1 of Homo sapiens
Protein: NLGN1 (Q8N2Q7) - Neuroligin-1 - Homo sapiens (Human)
Structures: 5OJ6, 5OJK

8.A.117.1.3  Neuroliligin-4, NLGN4, of 816 aas and 2 TMSs, N- and C-terminal. Plays a role in autism by promoting glycinergic synaptic transmission in brainstem synapses (Zhang et al. 2018).
Example: NLGN4 of Homo sapiens
Protein: NLGN4X (Q8N0W4) - Neuroligin-4, X-linked - Homo sapiens (Human) - 1 TMS - Cell membrane / Single-pass type I membrane protein
Structures: 2WQZ, 2XB6, 3BE8

8.A.117.1.4  Neuroligin-2, Nlg2, of 1248 aas and at least 2 TMSs, N-terminal and near the C-terminus, but as many as 4 more potential TMSs can be found near the N-terminus. Required for synapse formation and function (Sun et al. 2011).
Example: NLGN2 of Drosophila melanogaster
Protein: Nlg2 (Q9NGK5) - FI21425p1 - Drosophila melanogaster (Fruit fly) - 1 TMS

8.A.117.1.5  Neuroligin-1 (NGLN1) of 798 aas and 2 TMSs. Iit is involved in cell-cell-interactions by forming intercellular junctions through binding to beta-neurexins, and it plays a role in the clustering of the GABA(A) receptor Unc-49 at postsynaptic sites in neuromuscular junctions via interactions with madd-4 and neurexin, nrx-1. It is is thereby required for normal GABAergic synaptic transmission (Maro et al. 2015, Tu et al. 2015).
Example: NGLN1 of Caenorhabditis elegans
Protein: nlg-1 (Q9XTG1) - Neuroligin-1 - Caenorhabditis elegans - 1 TMS - Cell membrane / Single-pass type I membrane protein

8.A.117.1.6  Neuroligin-3, NLGN-3, of 848 aas and up to 8 TMSs in a possible 2 + 2 + 2 + 2 TMS arrangement. It is a cell surface protein involved in cell-cell-interactions via its interactions with neurexin family members. It plays a role in synapse function and synaptic signal transmission, and may mediate its effects by clustering other synaptic proteins. It may also promote the initial formation of synapses, but is not essential for this. It may also play a role in glia-glia or glia-neuron interactions in the developing peripheral nervous system. Neurexins induce differentiation of GABA and glutamate postsynaptic specializations via neuroligins (Graf et al. 2004). Neuroligin 3 from the common cutworm enhances the GABA-induced current of recombinant SlRDL1 channels (TC family 1.A.9) (Wang et al. 2021).
Example: Neuroligin-3 of Homo sapiens
Protein: NLGN3 (Q9NZ94) - Neuroligin-3 - Homo sapiens (Human) - 4 TMS - Cell membrane / Single-pass type I membrane protein